Drug group: Levothyroxine
KEGG drug group DG00510

Class:
- Hormonal agent
- DG01953  Thyroid preparation
- DG01608  Thyroid hormone replenisher

Members:
- D08125  Levothyroxine (BAN)
- D01010  Levothyroxine sodium (USP); Levothyroxine sodium hydrate (JP18)  <JP/US>
- D11113  Levothyroxine sodium (INN)  <US>
